Air Pollutants (part 38 of 49)
Mus musculus, Comparative Toxicogenomics Database, MeSH D000393

- [Air Pollutants results in increased abundance of [Ozone co-treated with Soot]] which results in decreased expression of SERPINA3C mRNA (PMID 34911549)
- [Air Pollutants results in increased abundance of Ozone] which results in decreased expression of SERPINA3C mRNA (PMID 34911549)
- [Air Pollutants results in increased abundance of [Ozone co-treated with Soot]] which results in decreased expression of SERPINA3G mRNA (PMID 34911549)
- [Air Pollutants results in increased abundance of Ozone] which results in decreased expression of SERPINA3G mRNA (PMID 34911549)
- [Air Pollutants results in increased abundance of Ozone] which results in increased expression of SERPINA3J mRNA (PMID 27106289)
- [Air Pollutants results in increased abundance of Ozone] which results in increased expression of SERPINA3K mRNA (PMID 27106289)
- [Air Pollutants results in increased abundance of [Ozone co-treated with Soot]] which results in increased expression of SERPINA3M mRNA (PMID 34911549)
- [Air Pollutants results in increased abundance of Ozone] which results in increased expression of SERPINA3M mRNA (PMID 27106289, 34911549)
- [Air Pollutants results in increased abundance of [Ozone co-treated with Soot]] which results in increased expression of SERPINA3N mRNA (PMID 34911549)
- [Air Pollutants results in increased abundance of Ozone] which results in increased expression of SERPINA3N mRNA (PMID 27106289)
- [Air Pollutants results in increased abundance of Particulate Matter] which results in increased expression of SERPINA6 mRNA (PMID 29883952)
- [Air Pollutants results in increased abundance of Particulate Matter] which results in increased expression of SERPINB1A mRNA (PMID 32579111)
- [Air Pollutants results in increased abundance of Ozone] which results in decreased expression of SERPINB1B mRNA (PMID 27106289)
- [[Air Pollutants results in increased abundance of Particulate Matter] which co-treated with Ovalbumin] results in increased expression of SERPINB3A mRNA (PMID 32846909)
- [Air Pollutants results in increased abundance of Particulate Matter] which results in increased expression of SERPINB3A mRNA (PMID 32846909)
- [[Air Pollutants results in increased abundance of Particulate Matter] which co-treated with Ovalbumin] results in increased expression of SERPINB3B mRNA (PMID 32846909)
- [Air Pollutants results in increased abundance of Particulate Matter] which results in increased expression of SERPINB3B mRNA (PMID 32846909)
- [Air Pollutants results in increased abundance of Particulate Matter] which results in increased expression of SERPINB6A mRNA (PMID 32579111)
- [Air Pollutants results in increased abundance of [Ozone co-treated with Soot]] which results in increased expression of SERPINB6B mRNA (PMID 34911549)
- [Air Pollutants results in increased abundance of Ozone] which results in increased expression of SERPINB6B mRNA (PMID 34911549)
- [Air Pollutants results in increased abundance of Particulate Matter] which results in increased expression of SERPINB6C mRNA (PMID 29883952)
- [Air Pollutants results in increased abundance of Particulate Matter] which results in decreased expression of SERPINB8 mRNA (PMID 36008994)
- [Air Pollutants results in increased abundance of [Ozone co-treated with Soot]] which results in increased expression of SERPINB9 mRNA (PMID 34911549)
- [Air Pollutants results in increased abundance of Ozone] which results in increased expression of SERPINB9 mRNA (PMID 34911549)
- [Air Pollutants results in increased abundance of [Ozone co-treated with Soot]] which results in increased expression of SERPINB9B mRNA (PMID 34911549)
- [Air Pollutants results in increased abundance of Ozone] which results in increased expression of SERPINB9B mRNA (PMID 34911549)
- [Air Pollutants results in increased abundance of Particulate Matter] which results in increased expression of SERPINB9B mRNA (PMID 34356074)
- [Air Pollutants results in increased abundance of Particulate Matter] which results in increased expression of SERPINB9E mRNA (PMID 34356074)
- [Air Pollutants results in increased abundance of Particulate Matter] which results in decreased expression of SERPIND1 mRNA (PMID 29883952)
- [Air Pollutants results in increased abundance of [Ozone co-treated with Soot]] which results in increased expression of SERPINE1 mRNA (PMID 34911549)
- [Air Pollutants results in increased abundance of Particulate Matter] which results in increased expression of SERPINE1 mRNA (PMID 36008994)
- [Air Pollutants results in increased abundance of Ozone] which results in increased expression of SERPINE2 mRNA (PMID 34911549)
- [Air Pollutants results in increased abundance of [Ozone co-treated with Soot]] which results in decreased expression of SERPING1 mRNA (PMID 34911549)
- [Air Pollutants results in increased abundance of Particulate Matter] which results in increased expression of SERPINH1 mRNA (PMID 34356074)
- [Air Pollutants results in increased abundance of Ozone] which results in decreased expression of SERTAD1 mRNA (PMID 34911549)
- [Air Pollutants results in increased abundance of [Ozone co-treated with Soot]] which results in decreased expression of SERTAD2 mRNA (PMID 34911549)
- [Air Pollutants results in increased abundance of [Ozone co-treated with Soot]] which results in increased expression of SERTAD4 mRNA (PMID 34911549)
- [Air Pollutants results in increased abundance of Ozone] which results in increased expression of SERTAD4 mRNA (PMID 34911549)
- [Air Pollutants results in increased abundance of Particulate Matter] which results in decreased expression of SERTAD4B mRNA (PMID 39002939)
- [Air Pollutants results in increased abundance of [Ozone co-treated with Soot]] which results in decreased expression of SESN1 mRNA (PMID 34911549)
- [Air Pollutants results in increased abundance of Ozone] which results in decreased expression of SESN1 mRNA (PMID 27106289, 34911549)
- [Air Pollutants results in increased abundance of Particulate Matter] which results in decreased expression of SESN1 mRNA (PMID 36008994)
- [Air Pollutants results in increased abundance of Particulate Matter] which results in increased expression of SESN2 mRNA (PMID 36008994)
- [Air Pollutants results in increased abundance of Particulate Matter] which results in increased expression of SETD1A mRNA (PMID 32579111)
- [Air Pollutants results in increased abundance of Particulate Matter] which results in increased expression of SETD1B mRNA (PMID 32579111)
- [Air Pollutants results in increased abundance of Ozone] which results in decreased expression of SETD3 mRNA (PMID 27106289)
- [Air Pollutants results in increased abundance of Particulate Matter] which results in increased expression of SETD5 mRNA (PMID 32579111)
- [Air Pollutants results in increased abundance of Particulate Matter] which results in increased expression of SEZ6L2 mRNA (PMID 32579111)
- [Air Pollutants results in increased abundance of Particulate Matter] which results in increased expression of SF3A2 mRNA (PMID 32579111)
- [Air Pollutants results in increased abundance of [Ozone co-treated with Soot]] which results in increased expression of SF3B5 mRNA (PMID 34911549)
- [Air Pollutants results in increased abundance of Particulate Matter] which results in increased expression of SF3B6 mRNA (PMID 32579111)
- [Air Pollutants results in increased abundance of [Ozone co-treated with Soot]] which results in decreased expression of SFMBT2 mRNA (PMID 34911549)
- [Air Pollutants results in increased abundance of [Ozone co-treated with Soot]] which results in increased expression of SFN mRNA (PMID 34911549)
- [Air Pollutants results in increased abundance of Ozone] which results in increased expression of SFN mRNA (PMID 27106289, 34911549)
- [Air Pollutants results in increased abundance of Ozone] which results in decreased expression of SFPQ mRNA (PMID 24381131)
- [Air Pollutants results in increased abundance of [Ozone co-treated with Soot]] which results in increased expression of SFRP1 mRNA (PMID 34911549)
- [Air Pollutants results in increased abundance of Ozone] which results in increased expression of SFRP1 mRNA (PMID 34911549)
- [Air Pollutants results in increased abundance of Particulate Matter] which results in decreased expression of SFRP1 mRNA (PMID 32780721)
- [Air Pollutants results in increased abundance of Particulate Matter] which results in increased expression of SFSWAP mRNA (PMID 32579111)
- [Air Pollutants results in increased abundance of Soot] which results in decreased expression of SFT2D1 mRNA (PMID 34911549)
- [Air Pollutants results in increased abundance of [Ozone co-treated with Soot]] which results in increased expression of SFTPC mRNA (PMID 34911549)
- [Air Pollutants results in increased abundance of Ozone] which results in increased expression of SFTPC mRNA (PMID 34911549)
- [Air Pollutants results in increased abundance of [Ozone co-treated with Soot]] which results in increased expression of SFTPD mRNA (PMID 34911549)
- [Air Pollutants results in increased abundance of Particulate Matter] which results in decreased expression of SFTPD mRNA (PMID 29883952)
- [Air Pollutants results in increased abundance of Particulate Matter] which results in increased expression of SFTPD mRNA (PMID 39002939)
- [Air Pollutants results in increased abundance of Particulate Matter] which results in increased expression of SGCA mRNA (PMID 32780721)
- [Air Pollutants results in increased abundance of Particulate Matter] which results in increased expression of SGCG mRNA (PMID 32780721)
- [Air Pollutants results in increased abundance of [Ozone co-treated with Soot]] which results in decreased expression of SGIP1 mRNA (PMID 34911549)
- [Air Pollutants results in increased abundance of Ozone] which results in decreased expression of SGIP1 mRNA (PMID 34911549)
- [Air Pollutants results in increased abundance of [Ozone co-treated with Soot]] which results in decreased expression of SGMS1 mRNA (PMID 34911549)
- [Air Pollutants results in increased abundance of Soot] which results in increased expression of SGMS2 mRNA (PMID 34911549)
- [Air Pollutants results in increased abundance of [Ozone co-treated with Soot]] which results in increased expression of SGO1 mRNA (PMID 34911549)
- [Air Pollutants results in increased abundance of Ozone] which results in increased expression of SGO1 mRNA (PMID 34911549)
- [Air Pollutants results in increased abundance of Particulate Matter] which results in decreased expression of SGO1 mRNA (PMID 36008994)
- [Air Pollutants results in increased abundance of [Ozone co-treated with Soot]] which results in increased expression of SGO2A mRNA (PMID 34911549)
- [Air Pollutants results in increased abundance of Ozone] which results in increased expression of SGO2A mRNA (PMID 34911549)
- [Air Pollutants results in increased abundance of Ozone] which results in increased expression of SGPP2 mRNA (PMID 34911549)
- [Air Pollutants results in increased abundance of Particulate Matter] which results in decreased expression of SGSH mRNA (PMID 36008994)
- [Air Pollutants results in increased abundance of Particulate Matter] which results in increased expression of SGSM2 mRNA (PMID 32579111)
- [Air Pollutants results in increased abundance of [Ozone co-treated with Soot]] which results in decreased expression of SGTB mRNA (PMID 34911549)
- [Air Pollutants results in increased abundance of Particulate Matter] which results in increased expression of SH2B1 mRNA (PMID 32579111)
- [Air Pollutants results in increased abundance of [Ozone co-treated with Soot]] which results in decreased expression of SH2B3 mRNA (PMID 34911549)
- [Air Pollutants results in increased abundance of Ozone] which results in increased expression of SH2D1A mRNA (PMID 27106289)
- [Air Pollutants results in increased abundance of [Ozone co-treated with Soot]] which results in increased expression of SH2D1B1 mRNA (PMID 34911549)
- [Air Pollutants results in increased abundance of Ozone] which results in increased expression of SH2D1B1 mRNA (PMID 34911549)
- [Air Pollutants results in increased abundance of [Ozone co-treated with Soot]] which results in decreased expression of SH2D2A mRNA (PMID 34911549)
- [Air Pollutants results in increased abundance of [Ozone co-treated with Soot]] which results in decreased expression of SH2D3C mRNA (PMID 34911549)
- [Air Pollutants results in increased abundance of Ozone] which results in decreased expression of SH2D3C mRNA (PMID 34911549)
- [Air Pollutants results in increased abundance of [Ozone co-treated with Soot]] which results in increased expression of SH2D4A mRNA (PMID 34911549)
- [Air Pollutants results in increased abundance of Ozone] which results in increased expression of SH2D4A mRNA (PMID 34911549)
- [Air Pollutants results in increased abundance of Particulate Matter] which results in increased expression of SH2D7 mRNA (PMID 32579111)
- [Air Pollutants results in increased abundance of Particulate Matter] which results in increased expression of SH3BGR mRNA (PMID 32780721)
- [Air Pollutants results in increased abundance of [Ozone co-treated with Soot]] which results in decreased expression of SH3BP5 mRNA (PMID 34911549)
- [Air Pollutants results in increased abundance of Ozone] which results in decreased expression of SH3BP5 mRNA (PMID 34911549)
- [Air Pollutants results in increased abundance of [Ozone co-treated with Soot]] which results in increased expression of SH3D21 mRNA (PMID 34911549)
- [Air Pollutants results in increased abundance of Ozone] which results in increased expression of SH3D21 mRNA (PMID 34911549)
- [Air Pollutants results in increased abundance of [Ozone co-treated with Soot]] which results in decreased expression of SH3PXD2A mRNA (PMID 34911549)
- [Air Pollutants results in increased abundance of [Ozone co-treated with Soot]] which results in decreased expression of SH3RF3 mRNA (PMID 34911549)
- [Air Pollutants results in increased abundance of Particulate Matter] which results in increased expression of SH3RF3 mRNA (PMID 32579111)
- [Air Pollutants results in increased abundance of Particulate Matter] which results in increased expression of SH3TC2 mRNA (PMID 29883952)
- [Air Pollutants results in increased abundance of Particulate Matter] which results in increased expression of SHANK1 mRNA (PMID 32579111)
- [Air Pollutants results in increased abundance of Particulate Matter] which results in increased expression of SHANK2 mRNA (PMID 32579111)
- [Air Pollutants results in increased abundance of [Ozone co-treated with Soot]] which results in decreased expression of SHANK3 mRNA (PMID 34911549)
- [Air Pollutants results in increased abundance of Particulate Matter] which results in decreased expression of SHANK3 mRNA (PMID 34356074)
- [Air Pollutants results in increased abundance of Particulate Matter] which results in increased expression of SHANK3 mRNA (PMID 32579111)
- [Air Pollutants results in increased abundance of [Ozone co-treated with Soot]] which results in increased expression of SHC4 mRNA (PMID 34911549)
- [Air Pollutants results in increased abundance of [Ozone co-treated with Soot]] which results in increased expression of SHCBP1 mRNA (PMID 34911549)
- [Air Pollutants results in increased abundance of Ozone] which results in increased expression of SHCBP1 mRNA (PMID 27106289, 34911549)
- [Air Pollutants results in increased abundance of Particulate Matter] which results in decreased expression of SHCBP1 mRNA (PMID 36008994)
- [Air Pollutants results in increased abundance of [Ozone co-treated with Soot]] which results in decreased expression of SHE mRNA (PMID 34911549)
- [Air Pollutants results in increased abundance of [Ozone co-treated with Soot]] which results in decreased expression of SHFL mRNA (PMID 34911549)
- [Air Pollutants results in increased abundance of [Ozone co-treated with Soot]] which results in increased expression of SHH mRNA (PMID 34911549)
- [Air Pollutants results in increased abundance of [Ozone co-treated with Soot]] which results in decreased expression of SHISA2 mRNA (PMID 34911549)
- [Air Pollutants results in increased abundance of Ozone] which results in decreased expression of SHISA2 mRNA (PMID 27106289)
- [Air Pollutants results in increased abundance of [Ozone co-treated with Soot]] which results in increased expression of SHISA4 mRNA (PMID 34911549)
- [Air Pollutants results in increased abundance of Ozone] which results in increased expression of SHISA4 mRNA (PMID 34911549)
- [Air Pollutants results in increased abundance of Soot] which results in increased expression of SHISA6 mRNA (PMID 34911549)
- [Air Pollutants results in increased abundance of Particulate Matter] which results in increased expression of SHISA7 mRNA (PMID 32579111)
- [Air Pollutants results in increased abundance of [Ozone co-treated with Soot]] which results in increased expression of SHISA8 mRNA (PMID 34911549)
- [Air Pollutants results in increased abundance of Ozone] which results in increased expression of SHISA8 mRNA (PMID 34911549)
- [Air Pollutants results in increased abundance of Particulate Matter] which results in decreased expression of SHISAL1 mRNA (PMID 34356074)
- [Air Pollutants results in increased abundance of [Ozone co-treated with Soot]] which results in increased expression of SHMT1 mRNA (PMID 34911549)
- [Air Pollutants results in increased abundance of Ozone] which results in increased expression of SHMT1 mRNA (PMID 34911549)
- [Air Pollutants results in increased abundance of Particulate Matter] which results in increased expression of SHMT2 mRNA (PMID 29883952, 34356074)
- [Air Pollutants results in increased abundance of [Ozone co-treated with Soot]] which results in increased expression of SHQ1 mRNA (PMID 34911549)
- [Air Pollutants results in increased abundance of Particulate Matter] which results in decreased expression of SIDT2 mRNA (PMID 29883952)
- [Air Pollutants results in increased abundance of Particulate Matter] which results in increased expression of SIDT2 mRNA (PMID 32579111)
- [Air Pollutants results in increased abundance of [Ozone co-treated with Soot]] which results in increased expression of SIGLEC1 mRNA (PMID 34911549)
- [Air Pollutants results in increased abundance of Ozone] which results in increased expression of SIGLEC1 mRNA (PMID 34911549)
- [Air Pollutants results in increased abundance of Particulate Matter] which results in decreased expression of SIGLEC1 mRNA (PMID 32579111)
- [Air Pollutants results in increased abundance of Soot] which results in increased expression of SIGLECE mRNA (PMID 34911549)
- [Air Pollutants results in increased abundance of [Ozone co-treated with Soot]] which results in decreased expression of SIGLECF mRNA (PMID 34911549)
- [Air Pollutants results in increased abundance of [Ozone co-treated with Soot]] which results in decreased expression of SIGLECG mRNA (PMID 34911549)
- [Air Pollutants results in increased abundance of Particulate Matter] which results in increased expression of SIGLECG mRNA (PMID 34356074)
- [Air Pollutants results in increased abundance of [Ozone co-treated with Soot]] which results in decreased expression of SIGLECH mRNA (PMID 34911549)
- [Air Pollutants results in increased abundance of Ozone] which results in decreased expression of SIGLECH mRNA (PMID 34911549)
- [Air Pollutants results in increased abundance of Particulate Matter] which results in increased expression of SIK3 mRNA (PMID 32579111)
- [Air Pollutants results in increased abundance of [Ozone co-treated with Soot]] which results in decreased expression of SIPA1 mRNA (PMID 34911549)
- [Air Pollutants results in increased abundance of [Ozone co-treated with Soot]] which results in decreased expression of SIPA1L1 mRNA (PMID 34911549)
- [Air Pollutants results in increased abundance of Ozone] which results in decreased expression of SIPA1L1 mRNA (PMID 34911549)
- [Air Pollutants results in increased abundance of Particulate Matter] which results in increased expression of SIPA1L1 mRNA (PMID 34356074)
- [Air Pollutants results in increased abundance of [Ozone co-treated with Soot]] which results in increased expression of SIPA1L2 mRNA (PMID 34911549)
- [Air Pollutants results in increased abundance of Ozone] which affects the expression of SIPA1L2 mRNA (PMID 34911549)
- [Air Pollutants results in increased abundance of Soot] which results in increased expression of SIPA1L2 mRNA (PMID 34911549)
- [Air Pollutants results in increased abundance of Particulate Matter] which results in increased expression of SIPA1L3 mRNA (PMID 32579111)
- [Air Pollutants results in increased abundance of Particulate Matter] which results in increased expression of SIRPA mRNA (PMID 32579111)
- [Air Pollutants results in increased abundance of [Ozone co-treated with Soot]] which results in increased expression of SIRPB1C mRNA (PMID 34911549)
- [Air Pollutants results in increased abundance of Ozone] which results in increased expression of SIRPB1C mRNA (PMID 34911549)
- [Air Pollutants results in increased abundance of Soot] which results in increased expression of SIRPB1C mRNA (PMID 34911549)
- [Air Pollutants results in increased abundance of Particulate Matter] which results in increased expression of SIRT1 mRNA (PMID 34327871)
- [Air Pollutants results in increased abundance of Ozone] which results in decreased expression of SIS mRNA (PMID 27106289)
- [Air Pollutants results in increased abundance of [Ozone co-treated with Soot]] which results in increased expression of SIVA1 mRNA (PMID 34911549)
- [Air Pollutants results in increased abundance of Particulate Matter] which results in decreased expression of SIVA1 mRNA (PMID 29883952)
- [Air Pollutants results in increased abundance of Ozone] which results in decreased expression of SIX3 mRNA (PMID 27106289)
- [Air Pollutants results in increased abundance of Ozone] which results in increased expression of SKA1 mRNA (PMID 27106289)
- [Air Pollutants results in increased abundance of Particulate Matter] which results in decreased expression of SKA1 mRNA (PMID 36008994)
- [Air Pollutants results in increased abundance of [Ozone co-treated with Soot]] which results in increased expression of SKA2 mRNA (PMID 34911549)
- [Air Pollutants results in increased abundance of Particulate Matter] which results in decreased expression of SKA2 mRNA (PMID 36008994)
- [Air Pollutants results in increased abundance of [Ozone co-treated with Soot]] which results in increased expression of SKA3 mRNA (PMID 34911549)
- [Air Pollutants results in increased abundance of Ozone] which results in increased expression of SKA3 mRNA (PMID 34911549)
- [Air Pollutants results in increased abundance of Particulate Matter] which results in decreased expression of SKA3 mRNA (PMID 36008994)
- [Air Pollutants results in increased abundance of [Ozone co-treated with Soot]] which results in decreased expression of SKAP1 mRNA (PMID 34911549)
- [Air Pollutants results in increased abundance of Particulate Matter] which results in increased expression of SKI mRNA (PMID 32579111)
- [Air Pollutants results in increased abundance of [Ozone co-treated with Soot]] which results in decreased expression of SKIC3 mRNA (PMID 34911549)
- [Air Pollutants results in increased abundance of [Ozone co-treated with Soot]] which results in decreased expression of SKINT3 mRNA (PMID 34911549)
- [Air Pollutants results in increased abundance of Particulate Matter] which results in increased expression of SKIV2L2 mRNA (PMID 29883952)
- [Air Pollutants results in increased abundance of [Ozone co-treated with Soot]] which results in increased expression of SKP2 mRNA (PMID 34911549)
- [Air Pollutants results in increased abundance of Ozone] which results in increased expression of SKP2 mRNA (PMID 34911549)
- [Air Pollutants results in increased abundance of Soot] which results in increased expression of SLA mRNA (PMID 34911549)
- [Air Pollutants results in increased abundance of [Ozone co-treated with Soot]] which results in decreased expression of SLAMF7 mRNA (PMID 34911549)
- [Air Pollutants results in increased abundance of [Ozone co-treated with Soot]] which results in increased expression of SLBP mRNA (PMID 34911549)
- [Air Pollutants results in increased abundance of Particulate Matter] which results in decreased expression of SLC10A5 mRNA (PMID 32579111)
- [Air Pollutants results in increased abundance of [Ozone co-treated with Soot]] which results in decreased expression of SLC10A6 mRNA (PMID 34911549)
- [Air Pollutants results in increased abundance of Ozone] which results in decreased expression of SLC10A6 mRNA (PMID 34911549)
- [Air Pollutants results in increased abundance of Soot] which results in decreased expression of SLC10A6 mRNA (PMID 34911549)
- [Air Pollutants results in increased abundance of Ozone] which results in increased expression of SLC11A2 mRNA (PMID 34911549)
- [Air Pollutants results in increased abundance of Particulate Matter] which results in increased expression of SLC12A5 mRNA (PMID 32579111)
- [Air Pollutants results in increased abundance of Particulate Matter] which results in increased expression of SLC12A9 mRNA (PMID 32579111)
- [Air Pollutants results in increased abundance of Particulate Matter] which results in decreased expression of SLC13A2OS mRNA (PMID 29883952)
- [Air Pollutants results in increased abundance of [Ozone co-treated with Soot]] which results in decreased expression of SLC13A3 mRNA (PMID 34911549)
- [Air Pollutants results in increased abundance of Ozone] which results in decreased expression of SLC13A3 mRNA (PMID 34911549)
- [Air Pollutants results in increased abundance of [Ozone co-treated with Soot]] which results in decreased expression of SLC13A4 mRNA (PMID 34911549)
- [Air Pollutants results in increased abundance of Ozone] which results in decreased expression of SLC13A4 mRNA (PMID 27106289, 34911549)
- [Air Pollutants results in increased abundance of Particulate Matter] which results in increased expression of SLC15A3 mRNA (PMID 30682754, 36008994)
- [Air Pollutants results in increased abundance of Ozone] which results in decreased expression of SLC16A11 mRNA (PMID 34911549)
- [Air Pollutants results in increased abundance of [Ozone co-treated with Soot]] which results in increased expression of SLC16A12 mRNA (PMID 34911549)
- [Air Pollutants results in increased abundance of Ozone] which results in increased expression of SLC16A12 mRNA (PMID 34911549)
- [Air Pollutants results in increased abundance of Particulate Matter] which results in increased expression of SLC16A2 mRNA (PMID 32579111)
- [Air Pollutants results in increased abundance of Particulate Matter] which results in increased expression of SLC16A3 mRNA (PMID 32780721)
- [Air Pollutants results in increased abundance of Soot] which results in increased expression of SLC16A3 mRNA (PMID 34911549)
- [Air Pollutants results in increased abundance of Particulate Matter] which results in increased expression of SLC16A7 mRNA (PMID 39180775)
- [Air Pollutants results in increased abundance of Particulate Matter] which results in decreased expression of SLC16A8 mRNA (PMID 32579111)
- [Air Pollutants results in increased abundance of [Ozone co-treated with Soot]] which results in decreased expression of SLC16A9 mRNA (PMID 34911549)
- [Air Pollutants results in increased abundance of Ozone] which results in decreased expression of SLC16A9 mRNA (PMID 34911549)
- [Air Pollutants results in increased abundance of Particulate Matter] which results in increased expression of SLC16A9 mRNA (PMID 32579111)
- [Air Pollutants results in increased abundance of Particulate Matter] which results in increased expression of SLC17A6 mRNA (PMID 39180775)
- [Air Pollutants results in increased abundance of [Ozone co-treated with Soot]] which results in increased expression of SLC17A8 mRNA (PMID 34911549)
- [Air Pollutants results in increased abundance of Ozone] which results in increased expression of SLC19A2 mRNA (PMID 34911549)
- [Air Pollutants results in increased abundance of [Ozone co-treated with Soot]] which results in decreased expression of SLC19A3 mRNA (PMID 34911549)
- [Air Pollutants results in increased abundance of Ozone] which results in decreased expression of SLC19A3 mRNA (PMID 34911549)
- [Air Pollutants results in increased abundance of Particulate Matter] which results in increased expression of SLC1A1 mRNA (PMID 29883952)
- [Air Pollutants results in increased abundance of [Ozone co-treated with Soot]] which results in decreased expression of SLC1A3 mRNA (PMID 34911549)
- [Air Pollutants results in increased abundance of Particulate Matter] which results in increased expression of SLC1A4 mRNA (PMID 36008994)
- [Air Pollutants results in increased abundance of Ozone] which results in decreased expression of SLC1A5 mRNA (PMID 34911549)
- [Air Pollutants results in increased abundance of Particulate Matter] which results in decreased expression of SLC20A1 mRNA (PMID 20932730)
- [Air Pollutants results in increased abundance of Particulate Matter] which results in increased expression of SLC20A1 mRNA (PMID 36008994)
- [Air Pollutants results in increased abundance of [Ozone co-treated with Soot]] which results in decreased expression of SLC22A14 mRNA (PMID 34911549)
- [Air Pollutants results in increased abundance of Ozone] which results in decreased expression of SLC22A14 mRNA (PMID 34911549)
- [Air Pollutants results in increased abundance of [Ozone co-treated with Soot]] which results in decreased expression of SLC22A3 mRNA (PMID 34911549)
- [Air Pollutants results in increased abundance of Ozone] which results in increased expression of SLC23A3 mRNA (PMID 27106289)
